Possible Homo sapiens genes, matched automatically to the figure's text: CS, KEAP1, BAX, NQO1
Possible Mus musculus genes, matched automatically to the figure's text: Cs, Keap1, Bax, Nq1

Caption: Schematic diagram that describes neuroprotective effects of SUL against Aβ-induced oxidative cell death in AD. SUL attenuates Aβ-induced oxidative damages, pro-apoptotic signals, and apoptotic cell death through the activation of Nrf2-ARE signaling pathway, which consequently fortify Nrf2-dependent antioxidant defense capacity.
Paper: Attenuation of β-Amyloid-Induced Oxidative Cell Death by Sulforaphane via Activation of NF-E2-Related Factor 2. Chan Lee, et al. Oxid Med Cell Longev. 2013;2013:313510. PMC3705986, F7
Pathway figure: Schematic diagram that describes neuroprotective effects of SUL against ABeta-induced oxidative cell death in AD
